Ortholog: P2X purinoceptor 1
KEGG ortholog K05215
Symbol: P2RX1

## Pathways
- Calcium signaling pathway (map04020)
- Neuroactive ligand-receptor interaction (map04080)
- Neuroactive ligand signaling (map04082)
- Platelet activation (map04611)

## Functional classification
- Ion channels > Epithelial and related channels > ATP-gated cation channel (P2X)

## Genes in model organisms
- Homo sapiens (human): P2RX1
- Mus musculus (house mouse): P2rx1
- Rattus norvegicus (rat): P2rx1
- Danio rerio (zebrafish): p2rx1

## Cross-references
- GO: 0001614 0004931
- TC: 1.A.7.1.1

## References
- Valera S et al. A new class of ligand-gated ion channel defined by P2x receptor for extracellular ATP. Nature 371:516-9 (1994) PMID:7523951
